Kinetic measurements of one enzymatic reaction
Lactococcus lactis subsp. cremoris: Dipeptidases (EC 3.4.13), pepV (Q84BV1). Source: Characterization and kinetic analysis of enzyme-substrate recognition by three recombinant lactococcal PepVs (PMID 16962986).
  - forward direction; rate law Michaelis-Menten; recombinant; pH 7.5, 37 °C; kcat 169 ± 6 s^-1, Km(Gly-Tyr) 0.0109 ± 0.0008 M, kcat/Km(Gly-Tyr) 1.55e+04 M^-1 s^-1
Lactococcus lactis subsp. hordniae: Dipeptidases (EC 3.4.13), pepV (Q84BU9). Source: Characterization and kinetic analysis of enzyme-substrate recognition by three recombinant lactococcal PepVs (PMID 16962986).
  - forward direction; rate law Michaelis-Menten; recombinant; pH 7.5, 37 °C; kcat 219 ± 21 s^-1, kcat/Km(Gly-Tyr) 1.58e+04 M^-1 s^-1, Km(Gly-Tyr) 0.0138 ± 0.0024 M
Lactococcus lactis subsp. lactis bv. Diacetylactis: Dipeptidases (EC 3.4.13), pepV (Q83U23). Source: Characterization and kinetic analysis of enzyme-substrate recognition by three recombinant lactococcal PepVs (PMID 16962986).
  - forward direction; rate law Michaelis-Menten; recombinant; pH 7.5, 37 °C; kcat 153 ± 8 s^-1, Km(Gly-Tyr) 0.00965 ± 0.00111 M, kcat/Km(Gly-Tyr) 1.59e+04 M^-1 s^-1

Reaction: H2O + Gly-Tyr <-> Glycine + Tyrosine (SABIO-RK)